Extracellular vesicles produced by the human commensal gut bacterium Bacteroides thetaiotaomicron affect host immune pathways in a cell‐type specific manner that are altered in inflammatory bowel disease
Extracellular vesicles produced by the human commensal gut bacterium Bacteroides thetaiotaomicron affect host immune pathways in a cell‐type specific manner that are altered in inflammatory bowel disease. Lejla Gul, et al. J Extracell Vesicles. 2022 Jan;11(1):e12189. PMC8783345, F7

TLR pathway in macrophages. Edges between nodes represent protein‐protein interactions. Figures have been created with Cytoscape (Shannon et al., )

Candidate Homo sapiens genes, from OCR of the figure and alias matching: CP, MAL, MOK
